References for The Sorting Nexins of the ESCRT Complexes (SN-ESCRT) (TC 3.A.34)

Chen, K.E., M.D. Healy, and B.M. Collins. (2019). Towards a molecular understanding of endosomal trafficking by Retromer and Retriever. Traffic 20: 465-478.
Lopez-Robles, C., S. Scaramuzza, E.N. Astorga-Simon, M. Ishida, C.D. Williamson, S. Baños-Mateos, D. Gil-Carton, M. Romero-Durana, A. Vidaurrazaga, J. Fernandez-Recio, A.L. Rojas, J.S. Bonifacino, D. Castaño-Díez, and A. Hierro. (2023). Architecture of the ESCPE-1 membrane coat. Nat Struct Mol Biol 30: 958-969.
Weeratunga, S., B. Paul, and B.M. Collins. (2020). Recognising the signals for endosomal trafficking. Curr. Opin. Cell Biol. 65: 17-27.